The Wolfram Syndrome or Wolframin (Wolframin) Family (TC 8.A.57)
============================================================

Transporter Classification Database family. Class 8: Accessory Factors Involved in Transport; subclass 8.A: Auxiliary transport proteins.

Wolfram syndrome is an autosomal recessive disorder in humans characterized by neurodegeneration and diabetes mellitus. The gene responsible for the syndrome (WFS1) encodes an endoplasmic reticulum (ER)-resident transmembrane protein with 890 aas and 10 putative TMSs that is involved in the regulation of the unfolded protein response (UPR), intracellular ion homeostasis, cyclic adenosine monophosphate production and regulation of insulin biosynthesis and secretion. A reduced and delayed rise in cytosolic free Ca2+ concentration and diminished [ATP] occurs in response to elevated glucose concentrations in WFS1-depleted MIN6 cells (Zatyka et al. 2015). Moreover, sarco(endo)plasmic reticulum ATPase (SERCA; TC# 3.A.3.2.7)) expression was elevated in several WFS1-depleted cell models and primary islets (Takei et al. 2006). Interaction between WFS1 and SERCA by co-immunoprecipitation was demonstrated (Takei et al. 2006). These results reveal a role for WFS1 in the negative regulation of SERCA and provide insight into the function of WFS1 in calcium homeostasis. Additionally, WFS1 positively regulates the stability of V-ATPase subunits ATP6V1A and ATP1B1 by preventing their degradation through an unknown proteasome-independent mechanism (Gharanei et al. 2013). Wolfram syndrome (WS) is a rare disorder caused by mutations in WFS1 that is characterized by diabetes mellitus, optic atrophy, sensorineural deafness, diabetes insipidus, and neurodegeneration. This disease is usually inherited as an autosomal recessive trait, but an autosomal dominant form has been reported. WFS1 is a maintenance component of endoplasmic homeostasis, and dominant mutations were thought to increase endoplasmic reticulum (ER) stress. 4-Phenylbutyrate (PBA) and valproate (VPA) reduce ER stress. Batjargal et al. 2020 determined that dominant WFS1 mutants have effects on ER stress. The rescue of cell apoptosis induced by dominant WFS1 mutants following treatment with PBA or VPA was significantly elevated by all dominant WFS1 mutants. After treatment with PBA or VPA, ER stress and cell apoptosis were reduced in each mutant.